A drug

Properties:
  Formula: C20H33N3O4
  Exact mass: 379.2471
  Mol weight: 379.49

Efficacy:
  Antihypertensive, Vasodilator, beta1-Adrenergic receptor antagonist

Targets:
  ADRB1

Pathways of the targets:
  Neuroactive ligand-receptor interaction (hsa04080)
  Adrenergic signaling in cardiomyocytes (hsa04261)

Interactions:
  Drug interaction

Class:
  Cardiovascular agent
  DG01466  Adrenergic receptor antagonist
  DG01464  beta-Adrenergic receptor antagonist (Beta blocker)
  DG01461  beta1-Adrenergic receptor antagonist
  DG03231  Antihypertensive

Name of this drug: Celiprolol (INN)
KEGG drug D07660

Classification:
  Anatomical Therapeutic Chemical (ATC) classification > C CARDIOVASCULAR SYSTEM > C07 BETA BLOCKING AGENTS > C07A BETA BLOCKING AGENTS > C07AB Beta blocking agents, selective > C07AB08 Celiprolol
  Drug groups > Cardiovascular agent > DG01466  Adrenergic receptor antagonist > DG01464  beta-Adrenergic receptor antagonist (Beta blocker) > DG01461  beta1-Adrenergic receptor antagonist > DG00317  Celiprolol
  Drug groups > Cardiovascular agent > DG03231  Antihypertensive > DG00317  Celiprolol
  Target-based classification of drugs > G Protein-coupled receptors > Rhodopsin family > Adrenaline > ADRB1

Comment:
  Propranolol derivative
  ATC code: C07AB08
  Chemical structure group: DG00317
  Product (DG00317): D01741<JP>

Cross-references:
  CAS: 56980-93-9
  PubChem: 51091964
  LigandBox: D07660
  NIKKAJI: J11.825G
